Ppm1j (MGI:MGI:1919137)
GO-CAM causal activity model. Organism: Mus musculus.

Annotated activities:
- Ppm1j acts causally upstream of or within protein dephosphorylation [direct assay: PMID 12633878]
- Ppm1j has protein binding; input Ube2i [physical interaction: PMID 12633878]
- Ppm1j has protein serine/threonine phosphatase activity [direct assay: PMID 12633878]